Rose Bengal
Oryctolagus cuniculus, Comparative Toxicogenomics Database, MeSH D012395

Effects on cell and tissue processes:
- Rose Bengal results in decreased ATP-dependent activity, in Muscles, Sarcoplasmic Reticulum (PMID 6176243)
